Target: SPATA18
Organism: Homo sapiens
Identifier: Q8TC71
Protein name: Mitochondria-eating protein

Regulation collected from pathway and interaction resources:
1. Signalling regulators without a cited paper, each activates SPATA18: TP63 [Wang]

Intercellular roles and location: intracellular